Transport systems of one family in the Transporter Classification Database (β-Barrel Porins).

The coat protein A precursor (gp3) (minor coat protein) (424 aas and two TMSs, one N-terminal and one C-terminal) (Identical to gp3 or pIII of enterobacterial phage fd). It is involved in the late stage of filamentous phage translocation mediated by multiple interactions with each individual component of the host TolQRA proton-pore complex (TC# 2.C.1.2.1) (Pellegri et al. 2023).
  Example: gp3 of phage fd (P69169) [Phage]
  Substrates: deoxyribonucleic acid
  Protein: III (P69169) - Attachment protein G3P - Enterobacteria phage f1 (Bacteriophage f1) - 1 TMS - Virion / Single-pass type I membrane protein
  PMIDs: 6282703, 6292494

Coat protein A
  Example: Coat protein A of Yersina enterocolitica [γ-Proteobacteria]
  Substrates: molecule
  Protein: F0KSK6 - Coat protein A - Yersinia enterocolitica subsp. palearctica serotype O:9 / biotype 3 (strain 105.5R(r)) - 3 TMS

Attachment GIII (G3P) capsid protein precursor of 434 aa
  Example: G3P of E. coli phage IKe [E. coli phage]
  Substrates: deoxyribonucleic acid
  Protein: III (P03663) - Attachment protein G3P - Salmonella phage IKe (Bacteriophage IKe) - Virion
  Structures: 4EO0, 4EO1

Phage coat protein A of 442 aas.
  Example: Phage coat protein A of E. coli [Proteobactreria]
  Substrates: molecule
  Protein: A7ZLV9 - Uncharacterized protein - Escherichia coli O139:H28 (strain E24377A / ETEC) - 1 TMS

Together, these records describe The Filamentous Phage g3p Channel-Forming Protein (FP-g3p) Family (TC 1.B.53).